A KEGG ortholog group

[Diseases]
- Joubert syndrome and related disorders (H00530)

[Functional classification]
- KEGG Orthology (KO) > Brite Hierarchies > Protein families: genetic information processing > Chromosome and associated proteins
- Chromosome and associated proteins > Eukaryotic type > Centrosome formation proteins > Pericentriolar materials (PCM) > Centriolar satellite

Name of this ortholog: progesterone-induced-blocking factor 1
KEGG ortholog K16538
Symbol: PIBF1, CEP90

[Genes in model organisms]
- Homo sapiens (human): PIBF1
- Mus musculus (house mouse): Pibf1
- Rattus norvegicus (rat): Pibf1
- Danio rerio (zebrafish): pibf1

[References]
- Lachmann M et al. PIBF (progesterone induced blocking factor) is overexpressed in highly proliferating cells and associated with the centrosome. Int J Cancer 112:51-60 (2004) doi:10.1002/ijc.20326
- Kim K and Rhee K. The pericentriolar satellite protein CEP90 is crucial for integrity of the mitotic spindle pole. J Cell Sci 124:338-47 (2011) doi:10.1242/jcs.078329
